Vitamin B6 Metabolism in Mus musculus
Subsystem of iMM1415, a genome-scale metabolic model of Mus musculus. It holds 9 reactions and 4 genes.

reaction | equation | compartment | EC | gene rule | PMID
HYPOE: Hypothetical enyme | H2O + Pyridoxamine 5'-phosphate -> Phosphate + Pyridoxamine | cytosol | 3.1.3.74 | Pdxp | -
PYDAMK: Pyridoxamine kinase | ATP C10H12N5O13P3 + Pyridoxamine -> ADP C10H12N5O10P2 + H+ + Pyridoxamine 5'-phosphate | cytosol | 2.7.1.35 | Pdxk | -
PYAM5PO: Pyridoxamine 5'-phosphate oxidase | H2O + O2 + Pyridoxamine 5'-phosphate <-> Hydrogen peroxide + Ammonium + Pyridoxal 5'-phosphate | cytosol | 1.4.3.5 | Pnpo | -
PDX5POi: Pyridoxine 5'-phosphate oxidase | O2 + Pyridoxine 5'-phosphate <-> Hydrogen peroxide + Pyridoxal 5'-phosphate | cytosol | 1.4.3.5 | Pnpo | -
PYDXPP: Pyridoxal 5-phosphate phosphatase | H2O + Pyridoxal 5'-phosphate -> Phosphate + Pyridoxal | cytosol | 3.1.3.74 | Pdxp | -
PYDXDH: Pyridoxal dehydrogenase | H2O + O2 + Pyridoxal -> 4-Pyridoxate + Hydrogen peroxide | cytosol | 1.2.3.8 | Aox1 | -
PYDXK: Pyridoxal kinase | ATP C10H12N5O13P3 + Pyridoxal -> ADP C10H12N5O10P2 + H+ + Pyridoxal 5'-phosphate | cytosol | 2.7.1.35 | Pdxk | -
PDXPP: Pyridoxine 5-phosphate phosphatase | H2O + Pyridoxine 5'-phosphate -> Phosphate + Pyridoxine | cytosol | 3.1.3.74 | Pdxp | -
PYDXNK: Pyridoxine kinase | ATP C10H12N5O13P3 + Pyridoxine -> ADP C10H12N5O10P2 + H+ + Pyridoxine 5'-phosphate | cytosol | 2.7.1.35 | Pdxk | -

Genes: Pdxp, Pnpo, Pdxk, Aox1